Chorismate biosynthesis in Staphylococcus aureus (strain MW2)

Class: Metabolic intermediate biosynthesis

Sub-pathway: chorismate from D-erythrose 4-phosphate and phosphoenolpyruvate
Step 2 of 7: 3-dehydroquinate synthase, gene aroB (MW1355), UniProt Q8NWN4, EC 4.2.3.4
  7-phospho-2-dehydro-3-deoxy-D-arabino-heptonate = 3-dehydroquinate + phosphate [RHEA:21968]
  Cofactors: NAD(+), Co(2+), Zn(2+)
  Location: Cytoplasm
  Evidence for the pathway: by sequence model
Step 3 of 7: 3-dehydroquinate dehydratase, gene aroD (MW0782), UniProt Q8NXI0, EC 4.2.1.10
  3-dehydroquinate = 3-dehydroshikimate + H2O [RHEA:21096]
  Function: Involved in the third step of the chorismate pathway, which leads to the biosynthesis of aromatic amino acids. Catalyzes the cis-dehydration of 3-dehydroquinate (DHQ) and introduces the first double bond of the aromatic ring to yield 3-dehydroshikimate.
  Evidence for the pathway: by sequence model
Step 4 of 7: Shikimate dehydrogenase (NADP(+)), gene aroE (MW1547), UniProt Q8NWA1, EC 1.1.1.25
  shikimate + NADP(+) = 3-dehydroshikimate + NADPH + H(+) [RHEA:17737]
  Function: Involved in the biosynthesis of the chorismate, which leads to the biosynthesis of aromatic amino acids. Catalyzes the reversible NADPH linked reduction of 3-dehydroshikimate (DHSA) to yield shikimate (SA).
  Evidence for the pathway: by sequence model
Step 5 of 7: Shikimate kinase, gene aroK (MW1490), UniProt Q8NWC8, EC 2.7.1.71
  shikimate + ATP = 3-phosphoshikimate + ADP + H(+) [RHEA:13121]
  Cofactors: Mg(2+)
  Location: Cytoplasm
  Evidence for the pathway: by sequence model
Step 6 of 7: 3-phosphoshikimate 1-carboxyvinyltransferase, gene aroA (MW1354), UniProt Q8NWN5, EC 2.5.1.19
  3-phosphoshikimate + phosphoenolpyruvate => 5-O-(1-carboxyvinyl)-3-phosphoshikimate + phosphate [RHEA:21256]
  Location: Cytoplasm
  Evidence for the pathway: by sequence model
Step 7 of 7: Chorismate synthase, gene aroC (MW1356), UniProt Q8NWN3, EC 4.2.3.5
  5-O-(1-carboxyvinyl)-3-phosphoshikimate = chorismate + phosphate [RHEA:21020]
  Cofactors: FMNH2
  Evidence for the pathway: by sequence model
